L-arginine biosynthesis in Synechococcus sp. (strain ATCC 27144 / PCC 6301 / SAUG 1402/1) (Anacystis nidulans)

Class: Amino-acid biosynthesis

Sub-pathway: L-ornithine and N-acetyl-L-glutamate from L-glutamate and N(2)-acetyl-L-ornithine (cyclic)
Step 1 of 1: Arginine biosynthesis bifunctional protein ArgJ, gene argJ (syc2199_d), UniProt Q5MZY1, EC 2.3.1.35, 2.3.1.1
  N(2)-acetyl-L-ornithine + L-glutamate = N-acetyl-L-glutamate + L-ornithine [RHEA:15349]
  L-glutamate + acetyl-CoA = N-acetyl-L-glutamate + CoA + H(+) [RHEA:24292]
  Location: Cytoplasm
  Evidence for the pathway: by sequence model

Sub-pathway: N(2)-acetyl-L-ornithine from L-glutamate
Step 1 of 4: Arginine biosynthesis bifunctional protein ArgJ, gene argJ (syc2199_d), UniProt Q5MZY1, EC 2.3.1.35, 2.3.1.1
  N(2)-acetyl-L-ornithine + L-glutamate = N-acetyl-L-glutamate + L-ornithine [RHEA:15349]
  L-glutamate + acetyl-CoA = N-acetyl-L-glutamate + CoA + H(+) [RHEA:24292]
  Location: Cytoplasm
  Function: Catalyzes two activities which are involved in the cyclic version of arginine biosynthesis: the synthesis of N-acetylglutamate from glutamate and acetyl-CoA as the acetyl donor, and of ornithine by transacetylation between N(2)-acetylornithine and glutamate.
  Evidence for the pathway: by sequence model
Step 2 of 4: Acetylglutamate kinase, gene argB (syc2482_c), UniProt Q5MZ48, EC 2.7.2.8
  N-acetyl-L-glutamate + ATP = N-acetyl-L-glutamyl 5-phosphate + ADP [RHEA:14629]
  Location: Cytoplasm
  Evidence for the pathway: by sequence model
Step 3 of 4: N-acetyl-gamma-glutamyl-phosphate reductase, gene argC (syc0123_c), UniProt Q5N5V5, EC 1.2.1.38
  N-acetyl-L-glutamate 5-semialdehyde + phosphate + NADP(+) = N-acetyl-L-glutamyl 5-phosphate + NADPH + H(+) [RHEA:21588]
  Location: Cytoplasm
  Function: Catalyzes the NADPH-dependent reduction of N-acetyl-5-glutamyl phosphate to yield N-acetyl-L-glutamate 5-semialdehyde.
  Evidence for the pathway: by sequence model

Sub-pathway: carbamoyl phosphate from bicarbonate
Step 1 of 1: Carbamoyl phosphate synthase small chain, gene carA (syc1970_d), UniProt Q5N0L0, EC 6.3.5.5
  hydrogencarbonate + L-glutamine + 2 ATP + H2O = carbamoyl phosphate + L-glutamate + 2 ADP + phosphate + 2 H(+) [RHEA:18633]
  L-glutamine + H2O = L-glutamate + NH4(+) [RHEA:15889]
  Evidence for the pathway: by sequence model

Sub-pathway: L-arginine from L-ornithine and carbamoyl phosphate
Step 1 of 3: Ornithine carbamoyltransferase, gene argF (syc1592_c), UniProt Q5N1N8, EC 2.1.3.3
  carbamoyl phosphate + L-ornithine = L-citrulline + phosphate + H(+) [RHEA:19513]
  Location: Cytoplasm
  Evidence for the pathway: by sequence model
Step 2 of 3: Argininosuccinate synthase, gene argG (syc1488_c), UniProt Q5N1Z2, EC 6.3.4.5
  L-citrulline + L-aspartate + ATP = 2-(N(omega)-L-arginino)succinate + AMP + diphosphate + H(+) [RHEA:10932]
  Location: Cytoplasm
  Evidence for the pathway: by sequence model
Step 3 of 3: Argininosuccinate lyase, gene argH (syc1629_c), UniProt Q5N1K1, EC 4.3.2.1
  2-(N(omega)-L-arginino)succinate = fumarate + L-arginine [RHEA:24020]
  Location: Cytoplasm
  Evidence for the pathway: by sequence model
